An enzyme

Name of this enzyme: Transferred to 1.14.15.35
EC 1.14.13.188
Class: Oxidoreductases > Acting on paired donors, with incorporation or reduction of molecular oxygen > With NADH or NADPH as one donor, and incorporation of one atom of oxygen into the other donor

[Comment]
- Transferred entry: 6-deoxyerythronolide B hydroxylase. Now EC 1.14.15.35, 6-deoxyerythronolide B hydroxylase

[History]
- EC 1.14.13.188 created 2014, deleted 2018
